Curated chemical-gene interactions, Comparative Toxicogenomics Database
Organism: Bos taurus

The compound results in decreased susceptibility to protein:
- IL1B (PMID 8595929)

Effects on cell and tissue processes:
- the compound results in decreased positive regulation of cell population proliferation, in Pulmonary Artery, Endothelial Cells, Cells, Cultured (PMID 11178103)
- the compound results in increased regulation of cell shape, in Pulmonary Artery, Endothelial Cells, Cells, Cultured (PMID 11178103)

Compound: chelerythrine (MeSH C016299)
